Complex: MDC1-MRN-ATM-FANCD2 complex
Species: Homo sapiens
Database: CORUM
Description: Prior exposure of cells to irradiation appears to reduce the interaction of MDC1 with ATM and FANCD2.
Functions: cell cycle checkpoint signaling; DNA binding; nucleus; DNA repair; DNA damage response
Purification: anti bait coimmunoprecipitation
Reference: PMID 12607005

Subunits (6):
- RAD50 (RAD50 double strand break repair protein): DNA repair protein RAD50
- MRE11 (MRE11 double strand break repair nuclease): Double-strand break repair protein MRE11
- FANCD2 (FA complementation group D2): Fanconi anemia group D2 protein
- MDC1 (mediator of DNA damage checkpoint 1): Mediator of DNA damage checkpoint protein 1
- ATM (ATM serine/threonine kinase): Serine-protein kinase ATM
- NBN (nibrin): Nibrin
